Reaction: 3'-Phosphoadenylyl sulfate + Isorhamnetin <-> Adenosine 3',5'-bisphosphate + Isorhamnetin 3-sulfate (SABIO-RK)
MetaNetX Reaction: MNXR116345
MetaCyc Reaction: RXN-10138

Flaveria chloraefolia: flavonol 3-sulfotransferase (EC 2.8.2.25), P52836. Source: Novel flavonol 3-sulfotransferase. Purification, kinetic properties, and partial amino acid sequence (PMID 1309801).
  - 3'-Phosphoadenylyl sulfate + Isorhamnetin => Isorhamnetin 3-sulfate + Adenosine 3',5'-bisphosphate; tissue leaf; rate law Ordered Bi Bi; pH 6, 30 °C; concentration(unknown compound) 0 to 0.6 mg/ml, concentration(Isorhamnetin) 0 to 1e-06 M, Vmax 1.58e-06 katal g^-1, concentration(3'-Phosphoadenylyl sulfate) 1e-06 M, Km(Isorhamnetin) 1.8e-07 M, Vmax/Km(Isorhamnetin) 8.77 l g^-1 s^-1
Flaveria chloraefolia: flavonol 3-sulfotransferase (EC 2.8.2.25), P52836. Source: Mutational analysis of domain II of flavonol 3-sulfotransferase (PMID 9288931).
  - Isorhamnetin + 3'-Phosphoadenylyl sulfate => Isorhamnetin 3-sulfate + Adenosine 3',5'-bisphosphate; rate law Michaelis-Menten; recombinant; pH 7.5, 25 °C; kcat 0.7 s^-1, kcat/Km(Isorhamnetin) 9.2e+05 M^-1 s^-1, Km(Isorhamnetin) 7.6e-07 M
  - 3'-Phosphoadenylyl sulfate + Isorhamnetin => Adenosine 3',5'-bisphosphate + Isorhamnetin 3-sulfate